MNXR206816: reaction in the MetaNetX namespace

Reaction: R-6-Hydroxywarfarin (MNXM1129451) [side 1] = R-6-Hydroxywarfarin (MNXM1129451) [side 2]
Mass and charge balanced. Transport between compartments.

The same reaction in each source database:
- VMH R_6OH_WARFte: R-6-Hydroxywarfarin [cytosol] => R-6-Hydroxywarfarin [extracellular]
- VMH R_6OH_WARFtepp: R-6-Hydroxywarfarin [cytosol] => R-6-Hydroxywarfarin [periplasm]
- VMH R_6OH_WARFtex: R-6-Hydroxywarfarin [extracellular] => R-6-Hydroxywarfarin [periplasm]
